Organism: Helicobacter pylori (strain J99 / ATCC 700824) (Campylobacter pylori J99)

Sub-pathway: GMP from XMP (L-Gln route)
Step 1 of 1: GMP synthase [glutamine-hydrolyzing], gene guaA (jhp_0972), UniProt Q9ZKG4, EC 6.3.5.2
  XMP + L-glutamine + ATP + H2O = GMP + L-glutamate + AMP + diphosphate + 2 H(+) [RHEA:11680]
  Function: Catalyzes the synthesis of GMP from XMP.

Pathway: GMP biosynthesis (purine metabolism) in Helicobacter pylori (strain J99 / ATCC 700824) (Campylobacter pylori J99).
